Utilization of trehalose

Organism: Bacillus subtilis 168
Source: SubtiWiki functional category

Parent categories: Metabolism > Carbon metabolism > Utilization of specific carbon sources

Genes and their functions:
- glcK (BSU_24850): phosphorylation of the free glucose moiety resulting from cleavage of di-and oligosaccharides
   product: glucose kinase (D-glucose:ATP)
   EC: 2.7.1.2
   reaction: ATP + D-glucose => ADP + D-glucose 6-phosphate + H+ (according to UniProt)
   localization: cytoplasm (according to UniProt)
- treA (BSU_07810): trehalose utilization
   product: phospho-alpha-glucosidase
   EC: 3.2.1.93
   reaction: α,α-trehalose 6-phosphate + H2O => D-glucose + D-glucose 6-phosphate (according to UniProt)
   localization: cytoplasm (according to Swiss-Prot)
- treP (BSU_07800): trehalose uptake and phosphorylation
   product: trehalose-specific PTS permease, EIIBC component
   EC: 2.7.1.69
   reaction: α,α-trehalose + Nπ-phospho-L-histidyl-[protein] => α,α-trehalose 6-phosphate + L-histidyl-[protein] (according to UniProt)
   localization: cell membrane (according to UniProt)
- treR (BSU_07820): regulation of trehalose utilization
   product: transcription repressor (GntR family)
